RPSA2 (Homo sapiens): relations recorded in Comparative Toxicogenomics Database
Gene-to-gene relations here were derived automatically, often by joining two papers through a shared chemical. They need not mean that one gene acts on the other.

RPSA2 has its state changed by AQP7 [PMID 11972053, 32406909]; AQP9 [PMID 11972053, 19341753, 32406909]; AS3MT [PMID 28537708, 32406909]; CTSL [PMID 23968587, 32406909]; GSTO1 [PMID 16930657, 32406909]; PNP [PMID 12928150, 19248796, 32406909]; SLCO1B1 [PMID 16479312, 32406909].
RPSA2 is affected by Arsenic [PMID 32525701]; Lactic Acid [PMID 30851411]; N,N-diethyl-m-toluamide [PMID 28991164]; all-trans-retinoic acid [PMID 23724009]; aristolochic acid A [PMID 33212167]; arsenite(3-) [PMID 32406909]; benzo[a]pyrene [PMID 27901495]; bisphenol A [PMID 30903817]; cadmium atom [PMID 35301059]; chloropicrin [PMID 26352163]; fipronil [PMID 28991164]; methylparaben [PMID 31745603]; nickel sulfate [PMID 22714537]; potassium chromate [PMID 22714537]; sunitinib [PMID 31533062].
RPSA2 is in a complex with G3BP1.